Pathway: UMP biosynthesis via salvage pathway
Organism: Gillisella ampelina (strain ATCC BAA-846 / DSM 112012 / S4) (Agrobacterium vitis)

Class: Pyrimidine metabolism

Sub-pathway: UMP from uracil
Step 1 of 1: Uracil phosphoribosyltransferase, gene upp (Avi_0231), UniProt B9JYP9, EC 2.4.2.9
  UMP + diphosphate = 5-phospho-alpha-D-ribose 1-diphosphate + uracil [RHEA:13017]
  Cofactors: Mg(2+)
  Regulation: Allosterically activated by GTP.
  Evidence for the pathway: by sequence model
